Organism: Homo sapiens

Regulation collected from pathway and interaction resources:
1. Transcription factors without a cited paper, each regulates transcription of [this gene product]: STAT1 [KEGG, PAZAR, DoRothEA confidence A]
2. Binding partners, no direction known: AR [HPRD, NetPath; PMID 14664718]

Intercellular roles and location: intracellular
NetPath pathways: Androgen receptor (AR)

Target: RBAK
Identifier: Q9NYW8
Protein name: RB-associated KRAB zinc finger protein